Possible Homo sapiens genes, matched automatically to the figure's text: EXO1, MTOR, FOXM1, SP1, KIF2C

Caption: FOXM1 involved in chemoresistance in ovarian cancer. FOXM1 targeted and up-regulated EXO1 expression, which promoted DNA damage repair and led to cisplatin resistance in cancer cells.FOXM1 activated the expression of KIAA0101, which acted through the PI3K/AKT/mTOR signaling pathway, enhancing the viability of cancer cells and promoting the development of chemotherapy resistance. FOXM1 inhibits the expression of hCTR1 and SP1, which prevents the entry of cisplatin into ovarian cancer cells and reduces the sensitivity of ovarian cancer to cisplatin. FOXM1 inhibited mitotic catastrophe by up-regulating the expression of KIF2C, enabling cancer cells to survive and proliferate under chemotherapeutic stress. hCTR1, a transmembrane transporter protein that allows cisplatin to cross the membrane barrier into cells. SP1, transcription factor that induces the expression of hCTR1. Mitotic catastrophe, a tumor suppressor mechanism that detects mitotic errors and subsequently drives cells to an irreversible anti-proliferative end, death or senescence
Paper: Research progress on FOXM1 in ovarian cancer diagnosis and therapeutics. Xiao-Qing Tan, et al. Front Oncol. 2025;15(NA). PMC12222324, F3
Pathway figure: FOXM1 involved in chemoresistance in ovarian cancer
